# AGO2 (argonaute RISC catalytic component 2)

Organism: Homo sapiens
Source: CollecTRI2
Regulator class: candidate transcription cofactor
Content: signed links from curated resources and from text mining of abstracts (ExTRI2); counts in brackets are statements of an increase or a decrease

Activated targets (56):
- BCL2L11 (BCL2 like 11): ExTRI2; PMID 32380791
- CAPN2 (calpain 2): ExTRI2; PMID 33731671
- CASP3 (caspase 3): ExTRI2; PMID 21241449
- CASP8 (caspase 8): ExTRI2; PMID 27927008
- CCNB1 (cyclin B1): ExTRI2; PMID 22053081
- CYCS (cytochrome c, somatic): ExTRI2; PMID 21241449
- DNAJB9 (DnaJ heat shock protein family (Hsp40) member B9): ExTRI2; PMID 37332476
- EIF2AK3 (eukaryotic translation initiation factor 2 alpha kinase 3): ExTRI2 (2 up, 0 down); PMID 33972443
- EPB41L5 (erythrocyte membrane protein band 4.1 like 5): ExTRI2; PMID 34285192
- FOXL2 (forkhead box L2): ExTRI2; PMID 25621074
- FOXO3 (forkhead box O3): ExTRI2 (2 up, 0 down); PMID 34201585
- GDE1 (glycerophosphodiester phosphodiesterase 1): ExTRI2 (2 up, 0 down); PMID 25072345
- GLRX3 (glutaredoxin 3): ExTRI2; PMID 21241449
- GNG12 (G protein subunit gamma 12): ExTRI2; PMID 26832224
- GSTA2 (glutathione S-transferase alpha 2): ExTRI2; PMID 35433465
- HDAC2 (histone deacetylase 2): ExTRI2; PMID 21535412
- HECTD1 (HECT domain E3 ubiquitin protein ligase 1): ExTRI2; PMID 29283313
- IFNB1 (interferon beta 1): ExTRI2 (2 up, 0 down); PMID 28589097, 31597594
- IL2 (interleukin 2): ExTRI2, GOA (2 up, 0 down); PMID 25336585, 2939169
- JAK3 (Janus kinase 3): ExTRI2; PMID 32407895
- KCNK1 (potassium two pore domain channel subfamily K member 1): ExTRI2; PMID 22014067
- LARP1 (La ribonucleoprotein 1, translational regulator): ExTRI2; PMID 33680937
- MAP1LC3A (microtubule associated protein 1 light chain 3 alpha): ExTRI2; PMID 34185085
- MAPK14 (mitogen-activated protein kinase 14): ExTRI2; PMID 22696064
- MCL1 (MCL1 apoptosis regulator, BCL2 family member): ExTRI2; PMID 32586376
- MIR144 (microRNA 144): ExTRI2; PMID 20513743
- MIR150 (microRNA 150): ExTRI2; PMID 22849433
- MIR15B (microRNA 15b): ExTRI2; PMID 27208409, 30985893
- MIR206 (microRNA 206): ExTRI2; PMID 37178056, 18787018
- MIR921 (microRNA 921): ExTRI2; PMID 24886719
- MIR95 (microRNA 95): ExTRI2; PMID 37456829
- NANOG (Nanog homeobox): ExTRI2; PMID 21902595, 20353723
- NGFR (nerve growth factor receptor): ExTRI2; PMID 27927008
- PBX3 (PBX homeobox 3): ExTRI2; PMID 32714042
- PECAM1 (platelet and endothelial cell adhesion molecule 1): ExTRI2; PMID 25937637
- PLCG1 (phospholipase C gamma 1): ExTRI2; PMID 35259248
- POU5F1 (POU class 5 homeobox 1): ExTRI2 (2 up, 0 down); PMID 23052207, 21902595, 21995449, 20353723
- PTGDR (prostaglandin D2 receptor): ExTRI2; PMID 34517880, 26832224
- PTK2 (protein tyrosine kinase 2): ExTRI2 (4 up, 0 down); PMID 23258480
- RAD51 (RAD51 recombinase): ExTRI2; PMID 24662483
- RRM2 (ribonucleotide reductase regulatory subunit M2): ExTRI2; PMID 25602583
- SLTM (SAFB like transcription modulator): ExTRI2; PMID 35518051
- SNAI1 (snail family transcriptional repressor 1): ExTRI2 (2 up, 0 down); PMID 32420319, 28127848
- SOX2 (SRY-box transcription factor 2): ExTRI2; PMID 21902595, 20353723
- SPECC1 (sperm antigen with calponin homology and coiled-coil domains 1): ExTRI2; PMID 31349968
- TEAD4 (TEA domain transcription factor 4): ExTRI2; PMID 33298889
- THBS1 (thrombospondin 1): ExTRI2 (2 up, 0 down); PMID 24837588
- TNF (tumor necrosis factor): ExTRI2; PMID 34991639
- TNN (tenascin N): ExTRI2; PMID 32145360
- TNRC6A (trinucleotide repeat containing adaptor 6A): ExTRI2 (2 up, 0 down); PMID 20353723, 18946079, 37985687, 19398495, 26242502
- UCP1 (uncoupling protein 1): ExTRI2; PMID 31152866
- VEGFA (vascular endothelial growth factor A): ExTRI2 (2 up, 1 down); PMID 25937637, 21535412, 36050755, 26837315, 24837588
- VHL (von Hippel-Lindau tumor suppressor): ExTRI2; PMID 29425832
- VIM (vimentin): ExTRI2 (2 up, 0 down); PMID 32420319
- ZAP70 (zeta chain of T cell receptor associated protein kinase 70): ExTRI2; PMID 35259248
- ZNF91 (zinc finger protein 91): ExTRI2; PMID 29283313

Repressed targets (79):
- CCR7 (C-C motif chemokine receptor 7): ExTRI2; PMID 27693636
- HTT (huntingtin): ExTRI2; PMID 23042244
- TP63 (tumor protein p63): ExTRI2; PMID 30567739
- PTEN (phosphatase and tensin homolog): ExTRI2 (2 up, 3 down); PMID 25937637, 34407056, 24732044, 32380791
- CTNNB1 (catenin beta 1): ExTRI2 (1 up, 1 down); PMID 21902595, 18787018, 35518051
- STK11 (serine/threonine kinase 11): ExTRI2 (1 up, 1 down); PMID 37884231
- SNHG5 (small nucleolar RNA host gene 5): ExTRI2; PMID 27871067
- ID1 (inhibitor of DNA binding 1): ExTRI2; PMID 26649169
- UCA1 (urothelial cancer associated 1): ExTRI2 (0 up, 2 down); PMID 29408336, 25015192
- MYC (MYC proto-oncogene, bHLH transcription factor): ExTRI2 (4 up, 4 down); PMID 31941754, 21807902, 23775087, 25692307, 27693636, 25544755, 21995449, 28369725
- PGR (progesterone receptor): ExTRI2 (2 up, 3 down); PMID 32800344, 21427083, 20675357, 20581822
- CAV1 (caveolin 1): ExTRI2; PMID 30201950
- RELA (RELA proto-oncogene, NF-kB subunit): ExTRI2 (1 up, 1 down); PMID 24265774, 26649169
- MIR222HG (miR222/221 cluster host gene): ExTRI2; PMID 29540675
- DICER1 (dicer 1, ribonuclease III): ExTRI2 (1 up, 8 down); PMID 32778571, 34847178, 37057923, 14749716
- AGO1 (argonaute RISC component 1): ExTRI2; PMID 26242502
- FGF2 (fibroblast growth factor 2): ExTRI2; PMID 20197313
- MCM4 (minichromosome maintenance complex component 4): ExTRI2; PMID 29120412
- ADRB1 (adrenoceptor beta 1): ExTRI2; PMID 25785039, 25378171
- SMAD2 (SMAD family member 2): ExTRI2 (1 up, 2 down); PMID 32746934
- DNMT3B (DNA methyltransferase 3 beta): ExTRI2; PMID 31249372
- F11-AS1 (F11 antisense RNA 1): ExTRI2; PMID 31168823
- NRP1 (neuropilin 1): ExTRI2; PMID 33846300
- STIM1 (stromal interaction molecule 1): ExTRI2 (0 up, 2 down); PMID 31506588
- GAS5 (growth arrest specific 5): ExTRI2; PMID 30078184, 31631065
- MIR23B (microRNA 23b): ExTRI2 (0 up, 3 down); PMID 21241449
- HOTAIR (HOX transcript antisense RNA): ExTRI2; PMID 24616104
- MIR29A (microRNA 29a): ExTRI2; PMID 31846694
- SESN2 (sestrin 2): ExTRI2; PMID 29662624
- DUX4 (double homeobox 4): ExTRI2; PMID 26041815
- ACOT7 (acyl-CoA thioesterase 7): ExTRI2 (0 up, 3 down); PMID 28472401
- PRKAA1 (protein kinase AMP-activated catalytic subunit alpha 1): ExTRI2 (0 up, 3 down); PMID 30348590, 30201950
- CDKN2A (cyclin dependent kinase inhibitor 2A): ExTRI2; PMID 20498276
- MED13 (mediator complex subunit 13): ExTRI2; PMID 35439023
- POTEF (POTE ankyrin domain family member F): ExTRI2; PMID 18787018
- NEAT1 (nuclear paraspeckle assembly transcript 1): ExTRI2; PMID 27556696
- CELF1 (CUGBP Elav-like family member 1): ExTRI2; PMID 22072795
- BAK1 (BCL2 antagonist/killer 1): ExTRI2; PMID 29150439
- SUB1 (SUB1 regulator of transcription): ExTRI2; PMID 30782859
- MIR217 (microRNA 217): ExTRI2; PMID 28219405
- MIR27B (microRNA 27b): ExTRI2; PMID 29442415
- PTPN1 (protein tyrosine phosphatase non-receptor type 1): ExTRI2; PMID 35610725, 35923912
- MIR10B (microRNA 10b): ExTRI2 (0 up, 2 down); PMID 21241449
- IL6 (interleukin 6): ExTRI2; PMID 23897118
- MIR361 (microRNA 361): ExTRI2; PMID 24886719
- RBBP4 (RB binding protein 4, chromatin remodeling factor): ExTRI2 (1 up, 1 down); PMID 36881338
- GTF2E2 (general transcription factor IIE subunit 2): ExTRI2; PMID 34853466
- GPHN (gephyrin): ExTRI2; PMID 23358505
- PMEPA1 (prostate transmembrane protein, androgen induced 1): ExTRI2; PMID 33833398
- TOP1 (DNA topoisomerase I): ExTRI2 (1 up, 4 down); PMID 37094168
- AR (androgen receptor): ExTRI2 (1 up, 1 down); PMID 25183519
- MIR34A (microRNA 34a): ExTRI2 (0 up, 2 down); PMID 24805183, 28708282
- CCN2 (cellular communication network factor 2): ExTRI2; PMID 35578250
- MPC1 (mitochondrial pyruvate carrier 1): ExTRI2; PMID 31195049
- CEBPD (CCAAT enhancer binding protein delta): ExTRI2 (0 up, 2 down); PMID 29120412
- HNF1B (HNF1 homeobox B): ExTRI2; PMID 30201950
- TBX1 (T-box transcription factor 1): ExTRI2; PMID 18166081
- FSD1 (fibronectin type III and SPRY domain containing 1): ExTRI2; PMID 31846694
- SLC12A5 (solute carrier family 12 member 5): ExTRI2; PMID 35326503
- UBE2V2 (ubiquitin conjugating enzyme E2 V2): ExTRI2; PMID 29120412
- MIR802 (microRNA 802): ExTRI2; PMID 30201950
- STAR (steroidogenic acute regulatory protein): ExTRI2; PMID 23077346
- NPY (neuropeptide Y): ExTRI2 (0 up, 2 down); PMID 15147961
- PRKDC (protein kinase, DNA-activated, catalytic subunit): ExTRI2; PMID 29120412
- LAMA1 (laminin subunit alpha 1): ExTRI2; PMID 34226522
- CDH1 (cadherin 1): ExTRI2; PMID 18787018
- FILIP1L (filamin A interacting protein 1 like): ExTRI2 (1 up, 1 down); PMID 30651325
- YAP1 (Yes1 associated transcriptional regulator): ExTRI2 (1 up, 1 down); PMID 33298889, 33023613, 36147462, 34038520
- DLG4 (discs large MAGUK scaffold protein 4): ExTRI2; PMID 23083096, 29735530
- HOTTIP (HOXA distal transcript antisense RNA): ExTRI2; PMID 26710269
- CDKN1A (cyclin dependent kinase inhibitor 1A): ExTRI2 (1 up, 2 down); PMID 19008947, 23085987, 21565979, 21857111, 22735451
- TRADD (TNFRSF1A associated via death domain): ExTRI2; PMID 32007500
- HSPB8 (heat shock protein family B (small) member 8): ExTRI2 (0 up, 2 down); PMID 36881338
- IRAK1 (interleukin 1 receptor associated kinase 1): ExTRI2; PMID 32659369, 34877498
- HOXB8 (homeobox B8): ExTRI2; PMID 24727796
- MIRLET7E (microRNA let-7e): ExTRI2; PMID 27556696
- YWHAZ (tyrosine 3-monooxygenase/tryptophan 5-monooxygenase activation protein zeta): ExTRI2; PMID 23358505
- KRAS (KRas proto-oncogene, GTPase): ExTRI2 (1 up, 3 down); PMID 30306823, 26854235, 26858302, 27693636
- MIR145 (microRNA 145): ExTRI2; PMID 24886719

Targets with no sign in the literature, given a positive sign by the database's default rules (110):
- SMN2 (survival of motor neuron 2, centromeric): ExTRI2; PMID 33604619
- DDX6 (DEAD-box helicase 6): ExTRI2; PMID 28683311
- TLR4 (toll like receptor 4): ExTRI2; PMID 31552681
- LINC00963 (long independently transcribed non-coding RNA 963): ExTRI2; PMID 32021459
- GRN (granulin precursor): ExTRI2; PMID 20489155
- CEBPA (CCAAT enhancer binding protein alpha): ExTRI2; PMID 28882451
- FOXO1 (forkhead box O1): ExTRI2; PMID 35547044
- SLC2A1 (solute carrier family 2 member 1): ExTRI2; PMID 34517880
- UBR5 (ubiquitin protein ligase E3 component n-recognin 5): ExTRI2; PMID 30651325
- TRIM71 (tripartite motif containing 71): ExTRI2; PMID 19898466
- ULK1 (unc-51 like autophagy activating kinase 1): ExTRI2; PMID 27740626
- METTL22 (methyltransferase 22, Kin17 lysine): ExTRI2; PMID 34996981
- ESR1 (estrogen receptor 1): ExTRI2; PMID 29657266
- TARDBP (TAR DNA binding protein): ExTRI2; PMID 27110240
- QRSL1 (glutaminyl-tRNA amidotransferase subunit QRSL1): ExTRI2; PMID 21902595
- PIM3 (Pim-3 proto-oncogene, serine/threonine kinase): ExTRI2; PMID 26238203
- DTWD1 (DTW motif tRNA-uridine aminocarboxypropyltransferase 1): ExTRI2; PMID 34996981
- MIR223 (microRNA 223): ExTRI2; PMID 34857901, 29943706
- FIS1 (fission, mitochondrial 1): ExTRI2; PMID 33398021
- ACTB (actin beta): ExTRI2; PMID 31846694
- IL6R (interleukin 6 receptor): ExTRI2; PMID 32780449
- MIR107 (microRNA 107): ExTRI2; PMID 30201950
- ZFAS1 (ZNFX1 antisense RNA 1): ExTRI2; PMID 30250022
- HMOX1 (heme oxygenase 1): ExTRI2; PMID 28228215
- PCDH17 (protocadherin 17): ExTRI2; PMID 31285779
- IGF1 (insulin like growth factor 1): ExTRI2; PMID 29511611
- CD28 (CD28 molecule): ExTRI2; PMID 37261908
- NOTCH1 (notch receptor 1): ExTRI2; PMID 36214714
- CD36 (CD36 molecule (CD36 blood group)): ExTRI2; PMID 31638474
- CTBP1 (C-terminal binding protein 1): ExTRI2; PMID 21278922
- EGR2 (early growth response 2): ExTRI2; PMID 28834756
- SNCA (synuclein alpha): ExTRI2; PMID 34685771
- FN1 (fibronectin 1): ExTRI2; PMID 36980272
- RBFOX2 (RNA binding fox-1 homolog 2): ExTRI2; PMID 36674797
- MIR506 (microRNA 506): ExTRI2; PMID 29511454
- IMPA1 (inositol monophosphatase 1): ExTRI2; PMID 34950884
- MALAT1 (metastasis associated lung adenocarcinoma transcript 1): ExTRI2; PMID 23985560
- TRAF6 (TNF receptor associated factor 6): ExTRI2; PMID 32659369
- DRAM2 (DNA damage regulated autophagy modulator 2): ExTRI2; PMID 27740626
- RND3 (Rho family GTPase 3): ExTRI2; PMID 35547072
- CD44 (CD44 molecule (IN blood group)): ExTRI2; PMID 22961379
- JUND (JunD proto-oncogene, AP-1 transcription factor subunit): ExTRI2; PMID 30629164
- IGF2 (insulin like growth factor 2): ExTRI2; PMID 29245946
- SNAPC1 (small nuclear RNA activating complex polypeptide 1): ExTRI2; PMID 34996981
- ABCA1 (ATP binding cassette subfamily A member 1): ExTRI2; PMID 32482798
- HDAC6 (histone deacetylase 6): ExTRI2; PMID 34996981
- MMP14 (matrix metallopeptidase 14): ExTRI2; PMID 27259238, 26084291, 28827574, 26047679
- F3 (coagulation factor III, tissue factor): ExTRI2; PMID 21059650
- CCNT1 (cyclin T1): ExTRI2; PMID 22205749
- FASN (fatty acid synthase): ExTRI2; PMID 28088781
- FEN1 (flap structure-specific endonuclease 1): ExTRI2; PMID 32659369
- MTDH (metadherin): ExTRI2; PMID 34893064
- LATS1 (large tumor suppressor kinase 1): ExTRI2; PMID 28075055
- SOCS1 (suppressor of cytokine signaling 1): ExTRI2; PMID 25820993
- ZNF667 (zinc finger protein 667): ExTRI2; PMID 37322260
- TAAR2 (trace amine associated receptor 2): ExTRI2; PMID 24025624
- NGF (nerve growth factor): ExTRI2; PMID 28910321
- PPARA (peroxisome proliferator activated receptor alpha): ExTRI2; PMID 33567453
- MECP2 (methyl-CpG binding protein 2): ExTRI2; PMID 29760177
- TGFB1 (transforming growth factor beta 1): ExTRI2; PMID 28910321
- MMP2 (matrix metallopeptidase 2): ExTRI2; PMID 33788053
- MIR221 (microRNA 221): ExTRI2; PMID 26475020
- MIR210 (microRNA 210): ExTRI2; PMID 24983771
- STAT3 (signal transducer and activator of transcription 3): ExTRI2; PMID 21902595, 21995449, 29760177
- MTOR (mechanistic target of rapamycin kinase): ExTRI2; PMID 24454279
- KIF5C (kinesin family member 5C): ExTRI2; PMID 37322260
- PITX1 (paired like homeodomain 1): ExTRI2; PMID 24369427
- TERC (telomerase RNA component): ExTRI2; PMID 31014212
- TERT (telomerase reverse transcriptase): ExTRI2; PMID 21995449
- LEP (leptin): ExTRI2; PMID 35778755
- BNIP1 (BCL2 interacting protein 1): ExTRI2; PMID 34996981
- SF3B2 (splicing factor 3b subunit 2): ExTRI2; PMID 25645911
- HPSE (heparanase): ExTRI2; PMID 22363633
- CDR1 (cerebellar degeneration related 1): ExTRI2; PMID 21964070
- EZH2 (enhancer of zeste 2 polycomb repressive complex 2 subunit): ExTRI2; PMID 29803931
- TNRC6B (trinucleotide repeat containing adaptor 6B): ExTRI2; PMID 23496901, 19398495
- TXN (thioredoxin): ExTRI2; PMID 33398021
- TGFBR3 (transforming growth factor beta receptor 3): ExTRI2; PMID 24305048
- GSN (gelsolin): ExTRI2; PMID 30180843
- HSPD1 (heat shock protein family D (Hsp60) member 1): ExTRI2; PMID 21995449
- PEG10 (paternally expressed 10): ExTRI2; PMID 36385135
- DNMT3A (DNA methyltransferase 3 alpha): ExTRI2; PMID 38077422
- CADM1 (cell adhesion molecule 1): ExTRI2; PMID 24361012, 37014310
- BCL2 (BCL2 apoptosis regulator): ExTRI2; PMID 37723159, 25072345
- MBD6 (methyl-CpG binding domain protein 6): ExTRI2; PMID 23052207
- TIMP2 (TIMP metallopeptidase inhibitor 2): ExTRI2; PMID 31061410
- MAFB (MAF bZIP transcription factor B): ExTRI2; PMID 31102503
- P2RY12 (purinergic receptor P2Y12): ExTRI2; PMID 19668211
- HMGA2 (high mobility group AT-hook 2): ExTRI2; PMID 29031931
- ADAR (adenosine deaminase RNA specific): ExTRI2; PMID 35935998
- E2F1 (E2F transcription factor 1): ExTRI2; PMID 27740626
- STC1 (stanniocalcin 1): ExTRI2; PMID 35927233
- TBL1XR1 (TBL1X/Y related 1): ExTRI2; PMID 35263585
- PVT1 (Pvt1 oncogene): ExTRI2; PMID 34518442
- TP53 (tumor protein p53): ExTRI2; PMID 21995449, 32894144
- CEP57 (centrosomal protein 57): ExTRI2; PMID 31837603
- FSCN2 (fascin actin-bundling protein 2, retinal): ExTRI2; PMID 31837603
- CEBPB (CCAAT enhancer binding protein beta): ExTRI2; PMID 25820993
- DLD (dihydrolipoamide dehydrogenase): ExTRI2; PMID 28910321
- RCAN3 (regulator of calcineurin 3): ExTRI2; PMID 38182796, 37645966
- NOD1 (nucleotide binding oligomerization domain containing 1): ExTRI2; PMID 29728425
- MIR590 (microRNA 590): ExTRI2; PMID 30940184
- HHEX (hematopoietically expressed homeobox): ExTRI2; PMID 28910321
- DNPEP (aspartyl aminopeptidase): ExTRI2; PMID 21576357
- MAPK7 (mitogen-activated protein kinase 7): ExTRI2; PMID 30050105
- CCN4 (cellular communication network factor 4): ExTRI2; PMID 31800303
- CHEK1 (checkpoint kinase 1): ExTRI2; PMID 21778430
- FKBP5 (FKBP prolyl isomerase 5): ExTRI2; PMID 27829158
- POM121L9P (POM121 transmembrane nucleoporin like 9, pseudogene): ExTRI2; PMID 34746123
- NUAK1 (NUAK family kinase 1): ExTRI2; PMID 26882562
